# peptidyl-prolyl cis-trans isomerase-like 1
KEGG ortholog K12733
Symbol: PPIL1
EC: 5.2.1.8

## Pathways
* Spliceosome (map03040)

## Diseases
* Pontocerebellar hypoplasia (H00897)

## Functional classification
* KEGG Orthology (KO) > Brite Hierarchies > Protein families: genetic information processing > Spliceosome
* KEGG Orthology (KO) > Brite Hierarchies > Protein families: genetic information processing > Chaperones and folding catalysts
* Enzymes > 5. Isomerases > 5.2  cis-trans-Isomerases > 5.2.1  cis-trans Isomerases (only sub-subclass identified to date) > 5.2.1.8  peptidylprolyl isomerase
* Spliceosome > Complex B > Other components > Prp19-related factors
* Spliceosome > Complex C > Other components > Prp19-related factors
* Chaperones and folding catalysts > Protein folding catalysts > Peptidyl prolyl isomerase > Cyclophilin

## Genes in model organisms
* Homo sapiens (human): PPIL1
* Mus musculus (house mouse): Ppil1
* Drosophila melanogaster (fruit fly): Cypl
* Caenorhabditis elegans (nematode): cyn-12
* Arabidopsis thaliana (thale cress): AT2G36130
* Rattus norvegicus (rat): Ppil1
* Danio rerio (zebrafish): ppil1
* Schizosaccharomyces pombe (fission yeast): cyp1
* Oryza sativa japonica (Japanese rice): OsCyp3

## Cross-references
* GO: 0003755

## References
* Xu C et al. Solution structure of human peptidyl prolyl isomerase-like protein 1 and insights into its interaction with SKIP. J Biol Chem 281:15900-8 (2006) doi:10.1074/jbc.M511155200
